Reaction: Acetyl-CoA + 6 2-Methylmalonyl-CoA <-> 7 Coenzyme A + 6 CO2 + 8,8a-Deoxyoleandolide (SABIO-RK)